MNXR132431: reaction in the MetaNetX namespace

Reaction: Receptor-ligand complex (MNXM162321) = Estrogen receptor beta (MNXM167708) + 17beta-estradiol (MNXM733896)
Not balanced or not checked.
Compounds:
- Receptor-ligand complex (MNXM162321; sabiorkM:29033)
- Estrogen receptor beta (MNXM167708; sabiorkM:29584)
- 17beta-estradiol (MNXM733896; chebi:16469), C18H24O2, charge 0, SMILES C[C@]12CC[C@@H]3C4=CC=C(O)C=C4CC[C@H]3[C@@H]1CC[C@@H]2O

The same reaction in each source database:
- SABIO-RK 13888: Estradiol-17beta + Estrogen receptor beta = Receptor-ligand complex
